N-(3-chloro-5-trifluoromethylpyridin-2-ylmethyl-2,3,5,6-tetrafluoro-4-methoxybenzamide
Caenorhabditis elegans, Comparative Toxicogenomics Database, MeSH C000611292

N-(3-chloro-5-trifluoromethylpyridin-2-ylmethyl-2,3,5,6-tetrafluoro-4-methoxybenzamide results in decreased expression of mRNA:
- ctl-2, daf-16, daf-2, gst-4, hsp-16.1, sod-3 (PMID 35833599)

N-(3-chloro-5-trifluoromethylpyridin-2-ylmethyl-2,3,5,6-tetrafluoro-4-methoxybenzamide results in decreased activity of protein:
- ctl-3, sod-1 (PMID 35833599)

N-(3-chloro-5-trifluoromethylpyridin-2-ylmethyl-2,3,5,6-tetrafluoro-4-methoxybenzamide affects the activity of protein:
- gst-1 (PMID 35833599)

N-(3-chloro-5-trifluoromethylpyridin-2-ylmethyl-2,3,5,6-tetrafluoro-4-methoxybenzamide results in increased expression of mRNA:
- skn-1 (PMID 35833599)

Effects on cell and tissue processes:
- N-(3-chloro-5-trifluoromethylpyridin-2-ylmethyl-2,3,5,6-tetrafluoro-4-methoxybenzamide results in increased negative regulation of brood size, in Embryo, Nonmammalian (PMID 35833599)
- N-(3-chloro-5-trifluoromethylpyridin-2-ylmethyl-2,3,5,6-tetrafluoro-4-methoxybenzamide results in increased negative regulation of locomotion involved in locomotory behavior, in Head (PMID 35833599)
- N-(3-chloro-5-trifluoromethylpyridin-2-ylmethyl-2,3,5,6-tetrafluoro-4-methoxybenzamide results in increased negative regulation of pharyngeal pumping, in Pharyngeal Muscles (PMID 35833599)
- DAF-16 inhibits the reaction [N-(3-chloro-5-trifluoromethylpyridin-2-ylmethyl-2,3,5,6-tetrafluoro-4-methoxybenzamide results in increased positive regulation of reactive oxygen species biosynthetic process] (PMID 35833599)
- N-(3-chloro-5-trifluoromethylpyridin-2-ylmethyl-2,3,5,6-tetrafluoro-4-methoxybenzamide results in increased positive regulation of reactive oxygen species biosynthetic process (PMID 35833599)
- SKN-1 inhibits the reaction [N-(3-chloro-5-trifluoromethylpyridin-2-ylmethyl-2,3,5,6-tetrafluoro-4-methoxybenzamide results in increased positive regulation of reactive oxygen species biosynthetic process] (PMID 35833599)
